Combination of homoharringtonine (HHT) and quizartinib inhibits the FLT3-AKT signaling pathway and its downstream targets (purple line)
Homoharringtonine in the treatment of acute myeloid leukemia: A review. Siyu Shen, et al. Medicine (Baltimore). 2024 Nov 01;103(44). PMC11537654, F3

The combination of homoharringtonine (HHT) and quizartinib inhibits the FLT3-AKT signaling pathway and its downstream targets (purple line). The combination of HHT and IPI504 inhibits the FLT3-AKT, JAK-STAT, and Ras-Raf-MAPK signaling pathways and their downstream targets (green line). The combination of HHT and ibrutinib modulates the STAT5/Pim-2/c-Myc signaling pathways, PI3K–AKT signaling pathways, and Bcl-2 family (orange line)

Possible Homo sapiens genes, matched automatically to the figure's text: BAX, FLT3, MTOR
